Linoleoyl-groups (cpd27411) in ModelSEED biochemistry

formula C18H31OR, charge 0; SMILES *C(=O)CCCCCCC/C=C\C/C=C\CCCCC

Synonyms: (9Z,12Z)-octadeca-9,12-dienoyl-containing glycerolipid; a (9Z,12Z)-octadecadienoyl-containing glycerolipid; a [glycerolipid]-(9Z,12Z)-octadeca-9,12-dienoate; a [glycerolipid]-9,12-linoleic acid; a [glycerolipid]-9-cis,12-cis-octadecadienoate; a [glycerolipid]-cis,cis-9,12-octadecadienoate; a [glycerolipid]-linoleate; a linoleoyl-[glycerolipid]

MetaCyc Linoleoyl-groups; ChEBI 88351

Formed in:
- O2 + Donor-H2 + Oleoyl-groups <=> 2 H2O + Acceptor + Linoleoyl-groups (rxn25758, EC 1.14.19.6)
- O2 + 2 H+ + Oleoyl-groups + 2 Reduced-ferredoxins <=> 2 H2O + Linoleoyl-groups + 2 Oxidized-ferredoxins (rxn42460)
- H+ + Linoleoyl-CoA + RH <=> CoA + Linoleoyl-groups (rxn43233)
- O2 + 2 H+ + 2 FERROCYTOCHROME-B5 + Oleoyl-groups <=> 2 H2O + 2 FERRICYTOCHROME-B5 + Linoleoyl-groups (rxn43617)
- O2 + 2 H+ + Oleoyl-groups + 2 Fe(II)-[cytochrome b5] <=> 2 H2O + Linoleoyl-groups + 2 Fe(III)-[cytochrome b5] (rxn52258)
- O2 + 2 H+ + Oleoyl-groups + 2 reduced [2Fe-2S]-[ferredoxin] <=> 2 H2O + Linoleoyl-groups + 2 oxidized [2Fe-2S]-[ferredoxin] (rxn52269)
Consumed in:
- O2 + Donor-H2 + Linoleoyl-groups <=> 2 H2O + Acceptor + Gamma-linolenoyl-groups (rxn24831, EC 1.14.19.-)
- O2 + Donor-H2 + Linoleoyl-groups <=> 2 H2O + Acceptor + Alpha-linolenoyl-groups (rxn25755, EC 1.14.19.-)
- O2 + 2 H+ + 2 FERROCYTOCHROME-B5 + Linoleoyl-groups <=> 2 H2O + 2 FERRICYTOCHROME-B5 + Punicoyl-Lipid (rxn40738, EC 1.14.19.16)
- O2 + 2 H+ + 2 FERROCYTOCHROME-B5 + Linoleoyl-groups <=> H2O + 2 FERRICYTOCHROME-B5 + Glycerolipid-vernolate (rxn42018, EC 1.14.18.-)
- O2 + Donor-H2 + Linoleoyl-groups <=> 2 H2O + Acceptor + Calendoyl-Lipid (rxn43065, EC 1.14.19.14)
- O2 + 2 H+ + Linoleoyl-groups + 2 Reduced-ferredoxins <=> 2 H2O + Gamma-linolenoyl-groups + 2 Oxidized-ferredoxins (rxn43721, EC 1.14.19.46)
- O2 + 2 H+ + 2 FERROCYTOCHROME-B5 + Linoleoyl-groups <=> 2 H2O + Alpha-linolenoyl-groups + 2 FERRICYTOCHROME-B5 (rxn44091)
- O2 + 2 H+ + 2 FERROCYTOCHROME-B5 + Linoleoyl-groups <=> 2 H2O + 2 FERRICYTOCHROME-B5 + pinolenoyl-lipid (rxn44106)
- O2 + 2 H+ + 2 FERROCYTOCHROME-B5 + Linoleoyl-groups <=> 2 H2O + 2 FERRICYTOCHROME-B5 + a [glycerolipid]-(9Z,11E,13E)-octadecatrienoate (rxn46665)
- O2 + 2 H+ + 2 FERROCYTOCHROME-B5 + Linoleoyl-groups <=> 2 H2O + 2 FERRICYTOCHROME-B5 + Glycerolipid-crepenynate (rxn46699, EC 1.14.19.39)
- O2 + 2 H+ + 2 FERROCYTOCHROME-B5 + Linoleoyl-groups <=> 2 H2O + 2 FERRICYTOCHROME-B5 + Gamma-linolenoyl-groups (rxn47027)
- O2 + 2 H+ + Linoleoyl-groups + 2 Reduced-ferredoxins <=> 2 H2O + Alpha-linolenoyl-groups + 2 Oxidized-ferredoxins (rxn48221)
- O2 + 2 H+ + Linoleoyl-groups + 2 Fe(II)-[cytochrome b5] <=> 2 H2O + pinolenoyl-lipid + 2 Fe(III)-[cytochrome b5] (rxn52237)
- O2 + 2 H+ + Linoleoyl-groups + 2 Fe(II)-[cytochrome b5] <=> 2 H2O + Gamma-linolenoyl-groups + 2 Fe(III)-[cytochrome b5] (rxn52248)
- O2 + 2 H+ + Linoleoyl-groups + 2 Fe(II)-[cytochrome b5] <=> 2 H2O + a [glycerolipid]-(9Z,11E,13E)-octadecatrienoate + 2 Fe(III)-[cytochrome b5] (rxn52267)
- O2 + 2 H+ + Linoleoyl-groups + 2 Fe(II)-[cytochrome b5] <=> 2 H2O + Alpha-linolenoyl-groups + 2 Fe(III)-[cytochrome b5] (rxn52276)
- O2 + 2 H+ + Linoleoyl-groups + 2 reduced [2Fe-2S]-[ferredoxin] <=> 2 H2O + Alpha-linolenoyl-groups + 2 oxidized [2Fe-2S]-[ferredoxin] (rxn52277)
- O2 + 2 H+ + Donor-H2 + Linoleoyl-groups <=> 2 H2O + Sulfur-Acceptors + Calendoyl-Lipid (rxn52285)
- O2 + 2 H+ + Linoleoyl-groups + 2 Fe(II)-[cytochrome b5] <=> 2 H2O + Punicoyl-Lipid + 2 Fe(III)-[cytochrome b5] (rxn52302)
- O2 + 2 H+ + Linoleoyl-groups + 2 Fe(II)-[cytochrome b5] <=> 2 H2O + Glycerolipid-crepenynate + 2 Fe(III)-[cytochrome b5] (rxn52307)
- H2O + Linoleoyl-groups <=> 2 H+ + Linoleate + RH (rxn58999)